Candidate Homo sapiens genes, from OCR of the figure and alias matching: EPS15, ADAM10, ADAM17, CDK8, JAG1, JAG2, NUMB, HEY1, HES1, MDM2, GADD45A, TSC1, PTEN, BAD

Caption: Scheme of description for inhibition of the NOTCH signal pathway and regulation of p53 activity by NUMB. Left panel, NUMB interacts with AP2 and Eps15, interfering with the endocytosis of Notch ligands and receptors. The binding of ligands (Delta-like, JAGs) to Notch transmembrane receptors triggers a series of proteolytic cleavages by ADAM proteins (ADAM 10, ADAM 17) and a γ-secretase complex that leads to the release of the Notch intracellular domain (NICD), which is translocated into the nucleus, interacts with the RBPJ (recombining binding protein suppressor of hairless), CSL (CBF1, suppressor of hairless, Lag-1) transcription factor, and the transcriptional activator protein Mastermind to regulate target genes such as Hes1 and Hey1. NUMB can interfere with this transcriptional machinery and inhibit Notch-dependent gene expression. Phosphorylation of NICD by CDK8 leads to hAgo-dependent proteosomal degradation of NICD. NUMB inhibits translocation of NCID into the nucleus. Right panel, p53 activity is driven by several stress-related signals. p53-dependent transcription of MDM2 increases p53 degradation. MDM2 suppresses p53 activity by blocking p53 transcriptional activity and favoring p53 nuclear export. Transcription of p53 target genes promotes p53 tumor-suppressor properties.
Paper: The role of NUMB/NUMB isoforms in cancer stem cells. Hye Yeon Choi, et al. BMB Rep. 2021 Jul 31;54(7):335-343. PMC8328821, F3
Pathway figure: NUMB/NUMB isoforms in cancer stem cells
